Bacterial and viral pathogen-associated molecular patterns induce divergent early transcriptomic landscapes in a bovine macrophage cell line
Bacterial and viral pathogen-associated molecular patterns induce divergent early transcriptomic landscapes in a bovine macrophage cell line. Felix N. Toka, et al. BMC Genomics. 2019;20:15. PMC6323673, F7

The top networks identified in differentially expressed genes in CpG DNA and poly(I:C)-stimulated Bomac cell line after 6 h stimulation, based on Ingenuity Pathway Analysis (IPA, Qiagen) https://www.qiagenbioinformatics.com/products/ingenuity-pathway-analysis. a CpG DNA-stimulated cells, Hematological Disease, Respiratory Disease, Organismal Injury and Abnormalities network, b poly(I:C)-stimulated cell, Cell-To-Cell Signaling and Interaction, Cellular Movement, Hematological System Development and Function

Automatic matches of the figure's words to Homo sapiens gene names (unchecked): EDN2, RBCK1, ZFP36, CARNS1
Automatic matches of the figure's words to Mus musculus gene names (unchecked): Edn2, Rbck1, Zfp36, Carns1
